# The Slow Voltage-gated K+ Channel Accessory Protein (MinK) Family (TC 8.A.10)

Transporter Classification Database family. Class 8: Accessory Factors Involved in Transport; subclass 8.A: Auxiliary transport proteins.

The MinK family, also called the KCNE family, is a small family of K+-selective channel accessory proteins found only in animals. MinK proteins are associated with and essential for the activities of K+ channel proteins such as the KvLQT1 protein (TC #1.A.1.15.1; VIC superfamily) encoded by the human LQT1 gene. A VIC superfamily (TC #1.A.1) member and the KvLQT1/MinK assembly generate the slowly activating K+ channel IKs. Some of these channels respond to a change in voltage very slowly; the current may reach its steady state only after 50 seconds. The KCNQ1 channel is differentially regulated by KCNE1 and KCNE2 (Li et al. 2014). KCNE2 exhibits an array of functions in the heart, stomach, thyroid and choroid plexus. A variety of interconnected disease manifestations caused by KCNE2 disruption involve both excitable cells such as cardiomyocytes, and non-excitable, polarized epithelia (Abbott 2015).

All sequenced MinK members are from mammals and are very similar. There are at least two isoforms, one found in intestinal or kidney epithelia, the other in cardiac tissue. MinK proteins are small (about 130 amino acids) with a single N-terminal transmembrane α-helical spanner, approximately at residues 45-65. The N-termini are extracellular while the large C-terminal tails are in the cytoplasm. The extracellular domains are glycosylated, and the activities of the proteins are regulated by phosphorylation of the cytoplasmic domains. They probably form heterooligomeric complexes and thereby modulate channel activity. There is evidence that residues in the MinK polypeptide chain are in close proximity to TMS6 in the channel complex, but are outside of the permeation pathway (Tapper and George, 2001). They not only affect channel gating and ion conduction, they also are required for efficient trafficking and cell surface expression (Chandrasekhar et al., 2006). There are two MinK subunits (a dimer of β) per tetrameric channel complex (Morin and Kobertz, 2008).

KCNE genes (KCNE1-5) encode a family of subunits affecting channel activity. A novel gene, KCNE6, has been discovered (Kasuya et al. 2024). Lundquist et al. 2006 mapped transcription start sites, delineated 5' genomic structure, and characterized functional promoter elements for each gene. They also identified alternatively spliced transcripts for both KCNE1 and KCNE3, including a cardiac-specific KCNE1 transcript. Analysis of relative expression levels of KCNE1-5 in a panel of human tissues revealed distinct, but overlapping, expression patterns. The coexpression of multiple functionally distinct KCNE genes in some tissues inferred complex accessory subunit modification of potassium channels (Lundquist et al. 2006). The involvement of channel auxiliary subunits in channel regulation and cancer has been reviewed (Haworth and Brackenbury 2019).

KCNE2 (also known as MiRP1) is expressed in the heart, is associated with human cardiac arrhythmia, and modulates cardiac Kv α subunits, hERG and KCNQ1, in vitro. KCNE2 and KCNQ1 are also expressed in parietal cells, leading to the speculation that they form a native channel complex there. The murine kcne2 gene has been disrupted (Roepke et al., 2006). kcne2 (-/-) mice have a severe gastric phenotype with reduced parietal cell proton secretion, abnormal parietal cell morphology, achlorhydria, hypergastrinemia, and striking gastric glandular hyperplasia arising from an increase in the number of non-acid secretory cells. Thus, KCNE2 is essential for gastric acid secretion (Roepke et al., 2006). KCNE genes are expressed in the human heart with a relative abundance ranking of KCNE1 > KCNE4 > KCNE5 ~= KCNE3 >> KCNE2 (Lundquist et al. 2005). In situ hybridization revealed prominent expression of KCNE1 and KCNE3-5 in human atrial myocytes. In cardiomyopathic hearts, expression of KCNE1, KCNE3, KCNE4, and KCNQ1 was increased, while KCNE2 and KCNE5 exhibited reduced expression. In a cell line stably expressing KCNQ1 and KCNE1, transient expression of KCNE3, KCNE4, or KCNE5 altered I(Ks) current profiles. Even in the presence of additional KCNE1, KCNE4 and KCNE5 exert dominant effects on I(Ks). Although KCNE1 is the predominant KCNE family member expressed in the human heart, the abundance of other KCNE transcripts including potential KCNQ1 suppressors (KCNE4 and KCNE5) and their altered expression patterns in disease suggest that a balance of KCNE accessory subunits may be important for cardiac K(V) channel function (Lundquist et al. 2005).

N-Glycosylation of membrane proteins is critical for their proper folding, co-assembly and subsequent matriculation through the secretory pathway. Bas et al. (2011) examined the kinetics of N-glycan addition to type I transmembrane KCNE1 K+ channel β-subunits, where point mutations that prevent N-glycosylation at one consensus site give rise to disorders of the cardiac rhythm and congenital deafness. KCNE1 has two distinct N-glycosylation sites: a typical co-translational site and a consensus site ∼20 residues away that unexpectedly acquires N-glycans after protein synthesis (post-translational). Mutations that ablate the co-translational site concomitantly reduce glycosylation at the post-translational site, resulting in unglycosylated KCNE1 subunits that cannot reach the cell surface with their cognate K+ channel. This long range inhibition is highly specific for post-translational N-glycosylation because mutagenic conversion of the KCNE1 post-translational site into a co-translational site restores both monoglycosylation and anterograde trafficking (Bas et al., 2011).

Accessory β-subunits of the KCNE gene family modulate the function of various cation channel α-subunits by the formation of heteromultimers. Among the most dramatic changes of biophysical properties of a voltage-gated channel by KCNEs (TC# 8.A.10.1.1) are the effects of KCNE1 on KCNQ1 channels. KCNQ1 and KCNE1 form native I(Ks) channels. Strutz-Seebohm et al. (2011) characterized molecular determinants of the KCNE1 interaction with KCNQ1 channels. KCNE1 binds to the outer face of the KCNQ1 channel pore domain, modifies interactions between voltage sensor, S4-S5 linker and the pore domain, leading to structural modifications of the selectivity filter and voltage sensor domain. Molecular dynamics simulations suggest a stable interaction of the KCNE1 transmembrane α-helix with the pore domain S5/S6 and part of the voltage sensor domain S4 of KCNQ1 in a putative pre-open channel state. Formation of this state may induce slow activation gating, the pivotal characteristic of native cardiac I(Ks) channels.

Voltage-gated potassium (Kv) channels comprise pore-forming α-subunits and a multiplicity of regulatory proteins, including the cardiac-expressed and cardiac arrhythmia-linked transmembrane KCNE subunits. N-terminally extended (L) KCNE3 and KCNE4 isoforms regulate human cardiac Kv channel α-subunits (Abbott 2016). As for short isoforms, KCNE3S and KCNE4S, KCNE3L inhibits hERG; KCNE4L inhibits Kv1.1; neither form regulats the HCN1 pacemaker channel. Unlike KCNE4S, KCNE4L is a potent inhibitor of Kv4.2 and Kv4.3. Co-expression of cytosolic β-subunit KChIP2, which regulates Kv4 channels in cardiac myocytes, partially relieves Kv4.3 but not Kv4.2 inhibition. Inhibition of Kv4.2 and Kv4.3 by KCNE3L was weaker, and its inhibition of Kv4.2 was abolished by KChIP2. KCNE3L and KCNE4L also exhibited subunit-specific effects on Kv4 channel complex inactivation kinetics, voltage dependence and recovery. KCNE4L co- localized with Kv4.3 in human atrium (Abbott 2016).

In the heart, KCNE1 associates with the alpha-subunit KCNQ1 to generate the slowly activating, voltage-dependent potassium current (IKs) that controls the repolarization phase of cardiacaction potentials. By contrast, in epithelial cells from the colon, stomach, and kidney, KCNE3 coassembles with KCNQ1 to form K+ channels that are voltage-independent K+ channels in the physiological voltage range. They are important for controlling water and salt secretion and absorption (Barro-Soria et al. 2017). This difference between these two KCNE subunits is due to the fact that they affect different gating transitions (Barro-Soria et al. 2017).

KCNQ1 (Q1) is a voltage-gated potassium channel that is modulated by members of the KCNE family, the best-characterized being KCNE1 (E1) and KCNE3 (E3). The Q1/E1 complex generates a channel with delayed activation and increased conductance. This complex is expressed in cardiomyocytes where it provides the IKs current that is critical for the repolarization phase of the cardiac action potential. The Q1/E3 complex, on the other hand, is expressed in epithelial cells of the colon and stomach, where it serves as a constitutively active leak channel to help maintain water and ion homeostasis. Studies show the single transmembrane segments (TMS) present in both E1 and E3 are essential to their distinct functions. More specifically, residues FTL located near the middle of the E1 TMS are essential for the delayed activation of Q1, while the corresponding TVG sites in E3 are critical for constitutive activation of the channe (Law and Sanders 2019).

The voltage-gated KCNQ1 potassium channel is regulated by co-assembly with KCNE auxiliary subunits. KCNQ1-KCNE1 channels generate the slow delayed rectifier current, IKs, which contributes to the repolarization phase of the cardiac action potential. A three amino acid motif (F57-T58-L59, FTL) in KCNE1 is essential for the slow activation. Kuenze et al. 2020 developed structural models of the complex that suggested how KCNE1 controls KCNQ1 activation. The FTL motif binds at a cleft between the voltage-sensing and pore domains and appears to affect the channel gate via an allosteric mechanism. A common transmembrane-binding mode for different KCNEs was suggested, which illuminates how specific differences in the interaction of their triplet motifs may determine the differences in KCNQ1 functional modulation by KCNE1 versus KCNE3 (Kuenze et al. 2020).

The generalized transport reaction catalyzed by MinK in complexation with other channel proteins is:

K+ (in) → K+ (out)